MNXR168921: reaction in the MetaNetX namespace

Reaction: 3-oxochol-4-en-24-oyl-CoA (MNXM10109) + A (MNXM35) = AH2 (MNXM1105763) + (22E)-3-oxochola-4,22-dien-24-oyl-CoA (MNXM722941)
Not balanced or not checked.
Compounds:
- 3-oxochol-4-en-24-oyl-CoA (MNXM10109; chebi:86412), C45H66N7O18P3S, charge -4, SMILES C[C@H](CCC(=O)SCCNC(=O)CCNC(=O)[C@H](O)C(C)(C)COP(=O)([O-])OP(=O)([O-])OC[C@H]1O[C@@H](N2C=NC3=C2N=CN=C3N)[C@H](O)[C@@H]1OP(=O)([O-])[O-])[C@H]1CC[C@H]2[C@@H]3CCC4=CC(=O)CC[C@]4(C)[C@H]3CC[C@]12C
- A (MNXM35; chebi:13193), H4*, charge 0, SMILES [H][*]([H])([H])[H]
- AH2 (MNXM1105763; chebi:17499), H4*, charge 0, SMILES [H][*]([H])([H])[H]
- (22E)-3-oxochola-4,22-dien-24-oyl-CoA (MNXM722941; chebi:136759), C45H64N7O18P3S, charge -4, SMILES C[C@H](/C=C/C(=O)SCCNC(=O)CCNC(=O)[C@H](O)C(C)(C)COP(=O)([O-])OP(=O)([O-])OC[C@H]1O[C@@H](N2C=NC3=C2N=CN=C3N)[C@H](O)[C@@H]1OP(=O)([O-])[O-])[C@H]1CC[C@H]2[C@@H]3CCC4=CC(=O)CC[C@]4(C)[C@H]3CC[C@]12C

The same reaction in each source database:
- Rhea 46684: 3-oxochol-4-en-24-oyl-CoA + A = (22E)-3-oxochola-4,22-dien-24-oyl-CoA + AH2
